Organism: Bartonella quintana (strain Toulouse) (Rochalimaea quintana)

Sub-pathway: D-glyceraldehyde 3-phosphate and glycerone phosphate from D-glucose
Step 2 of 4: Glucose-6-phosphate isomerase, gene pgi (BQ01300), UniProt Q6G0T9, EC 5.3.1.9
  alpha-D-glucose 6-phosphate = beta-D-fructose 6-phosphate [RHEA:11816]
  Location: Cytoplasm
  Function: Catalyzes the reversible isomerization of glucose-6-phosphate to fructose-6-phosphate.
  Evidence for the pathway: by sequence model

Sub-pathway: D-glyceraldehyde 3-phosphate from glycerone phosphate
Step 1 of 1: Triosephosphate isomerase, gene tpiA (BQ04840), UniProt Q6G029, EC 5.3.1.1
  D-glyceraldehyde 3-phosphate = dihydroxyacetone phosphate [RHEA:18585]
  Location: Cytoplasm
  Evidence for the pathway: by sequence model

Sub-pathway: pyruvate from D-glyceraldehyde 3-phosphate
Step 2 of 5: Phosphoglycerate kinase, gene pgk (BQ11990), UniProt Q6FYN4, EC 2.7.2.3
  (2R)-3-phosphoglycerate + ATP = (2R)-3-phospho-glyceroyl phosphate + ADP [RHEA:14801]
  Location: Cytoplasm
  Evidence for the pathway: by sequence model
Step 3 of 5: 2,3-bisphosphoglycerate-dependent phosphoglycerate mutase, gene gpmA (BQ09820), UniProt Q6FZ12, EC 5.4.2.11
  (2R)-2-phosphoglycerate = (2R)-3-phosphoglycerate [RHEA:15901]
  Function: Catalyzes the interconversion of 2-phosphoglycerate and 3-phosphoglycerate.
  Evidence for the pathway: by sequence model
Step 4 of 5: Enolase, gene eno (BQ04880), UniProt Q6G173, EC 4.2.1.11
  (2R)-2-phosphoglycerate = phosphoenolpyruvate + H2O [RHEA:10164]
  Cofactors: Mg(2+)
  Location: Cytoplasm. Secreted. Cell surface
  Evidence for the pathway: by sequence model

Pathway: glycolysis (carbohydrate degradation) in Bartonella quintana (strain Toulouse) (Rochalimaea quintana).
